Regulon: araC regulon
Organism: Escherichia coli str. K-12 substr. MG1655
Source: Abasy Atlas
Regulator gene: b0064, DNA-binding transcriptional dual regulator AraC

Activated targets (6):
- ygeA (b2840), predicted racemase: strong evidence
- araF (b1901), arabinose ABC transporter - periplasmic binding protein: strong evidence
- araG (b1900), arabinose ABC transporter -  ATP binding subunit: strong evidence
- araE (b2841), arabinose:H+ symporter: strong evidence
- araJ (b0396), putative transport protein: strong evidence
- araH (b4460), arabinose ABC transporter - membrane subunit: strong evidence

Repressed targets (4):
- ydeM (b1497), predicted anaerobic sulfatase maturation enzyme: strong evidence
- ydeN (b1498), putative sulfatase: strong evidence
- xylB (b3564), xylulokinase: strong evidence
- xylA (b3565), XylA: strong evidence

Targets with both effects (4):
- araC (b0064), AraC: strong evidence
- araB (b0063), L-ribulokinase monomer: strong evidence
- araA (b0062), L-arabinose isomerase monomer: strong evidence
- araD (b0061), L-ribulose 5-phosphate 4-epimerase monomer: strong evidence
